A KEGG ortholog group

Pathways:
- RNA degradation (map03018)

Diseases:
- Pontocerebellar hypoplasia (H00897)

Functional classification:
- KEGG Orthology (KO) > Brite Hierarchies > Protein families: genetic information processing > Messenger RNA biogenesis
- Messenger RNA biogenesis > Eukaryotic type > mRNA degradation factors > 3'-5' decay > Core exosome factors

The ortholog described above: exosome complex component RRP45
KEGG ortholog K03678
Symbol: RRP45, EXOSC9

Genes in model organisms:
- Homo sapiens (human): EXOSC9
- Mus musculus (house mouse): Exosc9
- Drosophila melanogaster (fruit fly): Rrp45
- Saccharomyces cerevisiae (budding yeast): RRP45
- Arabidopsis thaliana (thale cress): RRP45a, CER7
- Rattus norvegicus (rat): Exosc9
- Danio rerio (zebrafish): exosc9
- Schizosaccharomyces pombe (fission yeast): rrp45
- Oryza sativa japonica (Japanese rice): 4329627

Cross-references:
- COG: COG2123

References:
- Wang HW et al. Architecture of the yeast Rrp44 exosome complex suggests routes of RNA recruitment for 3' end processing. Proc Natl Acad Sci U S A 104:16844-9 (2007) doi:10.1073/pnas.0705526104
- Mukherjee D et al. The mammalian exosome mediates the efficient degradation of mRNAs that contain AU-rich elements. EMBO J 21:165-74 (2002) doi:10.1093/emboj/21.1.165
